Mercuric Chloride
organism not stated, Comparative Toxicogenomics Database, MeSH D008627

Mercuric Chloride results in decreased activity of protein:
- KCNH2, KCNJ1, SLC22A2, SLC34A1, SLC3A1, SLC6A12 (PMID 11669488)
- AQP1 (PMID 10779387)
- SP1 (PMID 11377384)

Mercuric Chloride affects the activity of protein:
- ALAD, GPT (PMID 21183220)

Mercuric Chloride results in increased expression of protein:
- ICAM1 (PMID 11359392)

Interactions in context:
- zinc chloride inhibits the reaction [Mercuric Chloride affects the activity of ALAD protein] (PMID 21183220)
- Mercuric Chloride results in decreased activity of [RBX1 protein binds to CUL1 protein binds to SKP1 protein binds to BTRC protein] (PMID 10748083)
- [Mercuric Chloride results in decreased activity of [RBX1 protein binds to CUL1 protein binds to SKP1 protein binds to BTRC protein]] which results in decreased ubiquitination of NFKBIA protein (PMID 10748083)
- Mercuric Chloride results in decreased activity of [RBX1 protein binds to CUL1 protein] (PMID 10748083)
- zinc chloride inhibits the reaction [Mercuric Chloride affects the activity of GPT protein] (PMID 21183220)
- SLC22A6 protein affects the susceptibility to Mercuric Chloride (PMID 21652719)

Effects on cell and tissue processes:
- [[Mercuric Chloride results in increased abundance of Mercury] co-treated with [Copper Sulfate results in increased abundance of Copper]] results in increased glutathione binding (PMID 30537864)
